Relations of Homo sapiens TRIB2 in PhosphoSitePlus, through Pathway Commons

TRIB2 controls phosphorylation of PKM [PMID 16964243, 17287340, 18088087, 18187866, 18212344, 18578522 and 62 more].
TRIB2 has its phosphorylation controlled by RPS6KB1 [PMID 24089522].